Protein: TPT1 (tumor protein, translationally-controlled 1)
Species: Homo sapiens
Database: PhosphoSitePlus regulatory sites
Protein type: Calcium-binding; Microtubule-binding
UniProt: P13693

Modified sites with a known effect (4):
- K19 acetylation: EMFSDIYkIREIADG | domain TCTP | function: protein degradation | protein binding: HSC70 (induced) | PMID 28110910
- S46 phosphorylation: TEGNIDDsLIGGNAS | domain TCTP | function: protein degradation; molecular association, regulation; protein conformation | process: carcinogenesis, inhibited; apoptosis, induced | protein binding: TPT1 (induced) | PMID 29719201; 34472703; 34675258
- S64 phosphorylation: PEGEGTEsTVITGVD | domain TCTP | function: protein degradation; protein conformation | process: carcinogenesis, inhibited; apoptosis, induced | PMID 29719201; 34675258
- T65 phosphorylation: EGEGTEStVITGVDI | domain TCTP | function: protein degradation | process: carcinogenesis, inhibited; apoptosis, induced | PMID 34675258
